trehalose 2-sulfotransferase
Rhea reaction RHEA:41608

Enzyme classification: EC 2.8.2.37, trehalose 2-sulfotransferase
Equation: alpha,alpha-trehalose + 3'-phosphoadenylyl sulfate = 2-O-sulfo-alpha,alpha-trehalose + adenosine 3',5'-bisphosphate + H(+)
Participants:
- alpha,alpha-trehalose [α,α-trehalose]: CHEBI:16551; formula C12H22O11, charge 0; SMILES OC[C@H]1O[C@H](O[C@H]2O[C@H](CO)[C@@H](O)[C@H](O)[C@H]2O)[C@H](O)[C@@H](O)[C@@H]1O
- 3'-phosphoadenylyl sulfate [3'-phosphonato-5'-adenylyl sulfate(4−)]: CHEBI:58339; formula C10H11N5O13P2S, charge -4; SMILES Nc1ncnc2c1ncn2[C@@H]1O[C@H](COP(=O)([O-])OS(=O)(=O)[O-])[C@@H](OP(=O)([O-])[O-])[C@H]1O
- 2-O-sulfo-alpha,alpha-trehalose [α,α-trehalose-2-sulfate(1−)]: CHEBI:60091; formula C12H21O14S, charge -1; SMILES O=S(=O)([O-])O[C@H]1[C@@H](O[C@H]2O[C@H](CO)[C@@H](O)[C@H](O)[C@H]2O)O[C@H](CO)[C@@H](O)[C@@H]1O
- adenosine 3',5'-bisphosphate [adenosine 3',5'-bismonophosphate(4−)]: CHEBI:58343; formula C10H11N5O10P2, charge -4; SMILES Nc1ncnc2c1ncn2[C@@H]1O[C@H](COP(=O)([O-])[O-])[C@@H](OP(=O)([O-])[O-])[C@H]1O
- H(+) [hydron]: CHEBI:15378; formula H, charge 1; SMILES [H+]
Reaction SMILES (left to right): OC[C@H]1O[C@H](O[C@H]2O[C@H](CO)[C@@H](O)[C@H](O)[C@H]2O)[C@H](O)[C@@H](O)[C@@H]1O.NC1=NC=NC2=C1N=CN2[C@@H]1O[C@H](COP(=O)([O-])OS(=O)(=O)[O-])[C@@H](OP(=O)([O-])[O-])[C@H]1O>>O=S(=O)([O-])O[C@H]1[C@@H](O[C@H]2O[C@H](CO)[C@@H](O)[C@H](O)[C@H]2O)O[C@H](CO)[C@@H](O)[C@@H]1O.NC1=NC=NC2=C1N=CN2[C@@H]1O[C@H](COP(=O)([O-])[O-])[C@@H](OP(=O)([O-])[O-])[C@H]1O.[H+]
Status: approved, chemically balanced.
Cross-references: MetaCyc RXN-15426; KEGG R10971

Enzymes curated in Swiss-Prot (3 proteins, 3 organisms):
- Mycobacterium tuberculosis (strain ATCC 25618 / H37Rv): stf0, Trehalose 2-sulfotransferase (O53699; experimental; PMID:15258569)
- Mycolicibacterium smegmatis (strain ATCC 700084 / mc(2)155) (Mycobacterium smegmatis): stf0, Trehalose 2-sulfotransferase (A0QQ53; experimental; PMID:15258569)
- Mycobacterium tuberculosis (strain ATCC 35801 / TMC 107 / Erdman): stf0, Trehalose 2-sulfotransferase (A0A0H3L952; by similarity)

Literature: PMID:15866533, PMID:15258569
